Pathway figure: Designs for the co-utilization of methanol and carbon dioxide towards (A) 3-hydroxybutyrate (B) 2-ketoisovalerate and (C) phloroglucinol
Paper: Designing overall stoichiometric conversions and intervening metabolic reactions. Anupam Chowdhury, et al. Sci Rep. 2015;5:16009. PMC4632160, F4

Caption: Designs for the co-utilization of methanol and carbon dioxide towards (A) 3-hydroxybutyrate (B) 2-ketoisovalerate and (C) phloroglucinol. The biosynthetic network for acetyl-CoA (accoa) from methanol and carbon dioxide is shown in . Metabolic pathways explored in previous studies are highlighted in blue, while proposed ones are highlighted in green. Existing pathway for phloroglucinol production with lower energy efficiency is highlighted in red.
